# ATAD3B
Organism: Homo sapiens
Identifier: Q5T9A4
Protein name: ATPase family AAA domain-containing protein 3B

Regulation collected from pathway and interaction resources:
1. AR (Androgen receptor) regulates transcription of ATAD3B [HTRIdb; PMID 20610535]
2. SMARCA4 (SWI/SNF-related matrix-associated actin-dependent regulator of chromatin subfamily A member 4) regulates transcription of ATAD3B [PAZAR; PMID 19505939]
3. Transcription factors without a cited paper, each regulates transcription of ATAD3B: MYC [DoRothEA-reviews, DoRothEA confidence A]

Intercellular roles and location: intracellular, peripheral, transmembrane